MNXR169619: reaction in the MetaNetX namespace

Reaction: uridine in snRNA = pseudouridine in snRNA
Not balanced or not checked.
Compounds:
- uridine in snRNA (MNXM1090588; rheaG:12891)
- pseudouridine in snRNA (MNXM1090589; rheaG:12892)

The same reaction in each source database:
- Rhea 51124: uridine in snRNA = pseudouridine in snRNA
